SNR70 (SGD:S000006461)
GO-CAM causal activity model. Organism: Saccharomyces cerevisiae S288C.

Annotated activities:
- SNR70 acts in rRNA methylation [PMID 10024243]
- SNR70 has rRNA 2'-O-ribose methylation guide activity [PMID 10024243]
Other statements:
- SNR70 (located in nucleolus) [PMID 10024243]
- SNR70 (part of box C/D methylation guide snoRNP complex) [PMID 10024243]